Reaction: Dihydrolipoyl-AMP + Lipoyl-carrier protein E2 <=> Enzyme N6-(lipoyl)lysine + AMP + 2 H+
KEGG reaction R12435

Equation:
Dihydrolipoyl-AMP + Lipoyl-carrier protein E2 <=> Enzyme N6-(lipoyl)lysine + AMP + 2 H+

Compounds:
* AMP (C00020, C10H14N5O7P)
* H+ (C00080, H)
* Enzyme N6-(lipoyl)lysine (C15972, C8H14NOS2R)
* Lipoyl-carrier protein E2 (C22158, NH2R)
* Dihydrolipoyl-AMP (C22161, C18H28N5O8PS2)

Pathways:
* Lipoic acid metabolism (map00785)
* Metabolic pathways (map01100)

Orthologs:
* lipoyl-AMP:Nepsilon-lysine lipoyltransferase / lipoyl(octanoyl) transferase (lipL2, lplA2, K23763)

References:
* Afanador GA et al. Redox-dependent lipoylation of mitochondrial proteins in Plasmodium falciparum. Mol Microbiol 94:156-71 (2014) PMID:25116855
* Afanador GA et al. A novel lipoate attachment enzyme is shared by Plasmodium and Chlamydia species. Mol Microbiol 106:439-451 (2017) PMID:28836704
